fgg (ZFIN:ZDB-GENE-040426-1998)
GO-CAM causal activity model. Organism: Danio rerio.

Annotated activities:
- fgg acts causally upstream of or within blood coagulation, fibrin clot formation [genetic interaction: PMID 24098662]